MNXR122731: RXN-9239.c

Reaction: H(+) (MNXM1) + 2-all-trans-nonaprenylphenol (MNXM6743) + O2 (MNXM735438) + NADPH (MNXM738702) = NADP(+) (MNXM5) + 3-(all-trans-nonaprenyl)benzene-1,2-diol (MNXM9977) + H2O (WATER)
Mass and charge balanced.
Compounds:
- H(+) (MNXM1; mnx:PROTON), H, charge 1, SMILES [H+]
- 2-all-trans-nonaprenylphenol (MNXM6743; chebi:84510), C51H78O, charge 0, SMILES CC(C)=CCC/C(C)=C/CC/C(C)=C/CC/C(C)=C/CC/C(C)=C/CC/C(C)=C/CC/C(C)=C/CC/C(C)=C/CC/C(C)=C/CC1=CC=CC=C1O
- O2 (MNXM735438; chebi:15379), O2, charge 0, SMILES O=O
- NADPH (MNXM738702; chebi:57783), C21H26N7O17P3, charge -4, SMILES NC(=O)C1=CN([C@@H]2O[C@H](COP(=O)([O-])OP(=O)([O-])OC[C@H]3O[C@@H](N4C=NC5=C4N=CN=C5N)[C@H](OP(=O)([O-])[O-])[C@@H]3O)[C@@H](O)[C@H]2O)C=CC1
- NADP(+) (MNXM5; chebi:58349), C21H25N7O17P3, charge -3, SMILES NC(=O)C1=CC=C[N+]([C@@H]2O[C@H](COP(=O)([O-])OP(=O)([O-])OC[C@H]3O[C@@H](N4C=NC5=C4N=CN=C5N)[C@H](OP(=O)([O-])[O-])[C@@H]3O)[C@@H](O)[C@H]2O)=C1
- 3-(all-trans-nonaprenyl)benzene-1,2-diol (MNXM9977; chebi:84517), C51H78O2, charge 0, SMILES CC(C)=CCC/C(C)=C/CC/C(C)=C/CC/C(C)=C/CC/C(C)=C/CC/C(C)=C/CC/C(C)=C/CC/C(C)=C/CC/C(C)=C/CC1=CC=CC(O)=C1O
- H2O (WATER; mnx:WATER), H2O, charge 0, SMILES [H]O[H]
EC numbers: 1.14.13.-; 1.14.13.240 (2-polyprenylphenol 6-hydroxylase)

The same reaction in each source database:
- MetaCyc RXN-9239: 2-nonaprenylphenol + dioxygen + NADPH + H+ => 3-(all-trans-nonaprenyl)benzene-1,2-diol + H2O + NADP+
- Rhea 56112: 2-all-trans-nonaprenylphenol + NADPH + O2 + H(+) = 3-(all-trans-nonaprenyl)benzene-1,2-diol + NADP(+) + H2O
- ModelSEED rxn25466 (RXN-9239.c): NADPH + O2 + H+ + 2-nonaprenylphenol = H2O + NADP + 2-nonaprenyl-6-hydroxyphenol
